Curated chemical-gene interactions, Comparative Toxicogenomics Database
Organism: organism not stated

Interactions in context:
- the compound binds to and affects the activity of HTR4 protein (PMID 10490917)

Compound: RS 67333 (MeSH C107826)
